Interaction between glia and neurons may lead to neuron damage and death
Inflammatory Animal Model for Parkinson's Disease: The Intranigral Injection of LPS Induced the Inflammatory Process along with the Selective Degeneration of Nigrostriatal Dopaminergic Neurons. A. Machado, et al. ISRN Neurol. 2011;2011:476158. PMC3263561, F2

Interaction between glia and neurons may lead to neuron damage and death. LPS activates microglia from a resting state to an activated one, probably through the CD14 and the TLR4 receptors; this signalling pathway, mediated by different molecular adaptors, kinases, and MAP kinases, activates NF-κB with the consequent transcription of specific genes leading to microglial activation. Then, activated microglial cells release several compounds, as proinflammatory cytokines, radical oxygen species (ROS), and NO that may eventually lead to neuronal death. Within dopaminergic neurons, the mitochondrial respiratory chain can be affected by several substances, leading to energy failure, production of ROS, and reduction of the neurons viability. ROS can act as signal for the activation of microglia, indicating that neurons are not healthy. DA can exert a toxic action through the ROS formed in its oxidative metabolism; it may also forms complexes with cysteine, inhibiting the respiratory chain and producing more ROS. The reduction/elimination of microglial induction could ameliorate neuronal damage.

Candidate Homo sapiens genes, from OCR of the figure and alias matching: LBP, TLR4, CD14
Candidate Mus musculus genes, from OCR of the figure and alias matching: Lbp, Cd14, da
